OptFlux repository model iAL1006: Fatty acid elongation in cytosol (even)
Organism: an organism that the file does not name
37 reactions and 10 genes.

- lauroyl-[acp]_C12H23OSR + malonyl-[acp]_C3H3O3SR → acyl-carrier protein_HSR + 3-oxomyristoyl-[acp]_C14H25O2SR + CO2_CO2 in the cytosol. 3-oxoacyl-[acyl-carrier-protein] synthase (EC 2.3.1.41), encoded by (Pc14g00750 or Pc21g10840) or Pc22g09030.
- 3-oxomyristoyl-[acp]_C14H25O2SR + NADPH_C21H30N7O17P3 ⇌ 3-hydroxymyristoyl-[acp]_C14H27O2SR + NADP(+)_C21H28N7O17P3 in the cytosol. 3-oxoacyl-[acyl-carrier-protein] reductase (EC 1.1.1.100), encoded by ((((Pc16g05150 or Pc16g12960) or Pc21g10840) or Pc21g17680) or Pc21g20220) or Pc21g21810.
- 3-hydroxymyristoyl-[acp]_C14H27O2SR ⇌ H2O_H2O + trans-tetradec-2-enoyl-[acp]_C14H25OSR in the cytosol. 3-hydroxypalmitoyl-[acyl-carrier-protein] dehydratase (EC 4.2.1.61), encoded by Pc14g00740.
- myristoyl-[acp]_C14H27OSR + NADP(+)_C21H28N7O17P3 ⇌ trans-tetradec-2-enoyl-[acp]_C14H25OSR + NADPH_C21H30N7O17P3 in the cytosol. enoyl-ACP reductase (EC 1.3.1.9), encoded by Pc14g00740.
- icosanoyl-[acp]_C20H39OSR + NADP(+)_C21H28N7O17P3 ⇌ NADPH_C21H30N7O17P3 + trans-C20-2-enoyl-[acp]_C20H37OSR in the cytosol. enoyl-ACP reductase (EC 1.3.1.9), encoded by Pc14g00740.
- 3-hydroxyicosanoyl-[acp]_C20H39O2SR ⇌ H2O_H2O + trans-C20-2-enoyl-[acp]_C20H37OSR in the cytosol. 3-hydroxypalmitoyl-[acyl-carrier-protein] dehydratase (EC 4.2.1.61), encoded by Pc14g00740.
- 3-hydroxystearoyl-[acp]_C18H35O2SR ⇌ H2O_H2O + trans-octadec-2-enoyl-[acp]_C18H33OSR in the cytosol. 3-hydroxypalmitoyl-[acyl-carrier-protein] dehydratase (EC 4.2.1.61), encoded by Pc14g00740.
- stearoyl-[acp]_C18H35OSR + NADP(+)_C21H28N7O17P3 ⇌ NADPH_C21H30N7O17P3 + trans-octadec-2-enoyl-[acp]_C18H33OSR in the cytosol. enoyl-ACP reductase (EC 1.3.1.9), encoded by Pc14g00740.
- 3-oxoicosanoyl-[acp]_C20H37O2SR + NADPH_C21H30N7O17P3 ⇌ 3-hydroxyicosanoyl-[acp]_C20H39O2SR + NADP(+)_C21H28N7O17P3 in the cytosol. 3-oxoacyl-[acyl-carrier-protein] reductase (EC 1.1.1.100), encoded by ((((Pc16g05150 or Pc16g12960) or Pc21g10840) or Pc21g17680) or Pc21g20220) or Pc21g21810.
- NADPH_C21H30N7O17P3 + 3-oxostearoyl-[acp]_C18H33O2SR ⇌ 3-hydroxystearoyl-[acp]_C18H35O2SR + NADP(+)_C21H28N7O17P3 in the cytosol. 3-oxoacyl-[acyl-carrier-protein] reductase (EC 1.1.1.100), encoded by ((((Pc16g05150 or Pc16g12960) or Pc21g10840) or Pc21g17680) or Pc21g20220) or Pc21g21810.
- NADP(+)_C21H28N7O17P3 + 3-hydroxybutyryl-[acp]_C4H7O2SR ⇌ acetoacetyl-[acp]_C4H5O2SR + NADPH_C21H30N7O17P3 in the cytosol. 3-oxoacyl-[acyl-carrier-protein] reductase (EC 1.1.1.100), encoded by ((((Pc16g05150 or Pc16g12960) or Pc21g10840) or Pc21g17680) or Pc21g20220) or Pc21g21810.
- decanoyl-[acp]_C10H19OSR + NADP(+)_C21H28N7O17P3 ⇌ NADPH_C21H30N7O17P3 + trans-dec-2-enoyl-[acp]_C10H17OSR in the cytosol. enoyl-ACP reductase (EC 1.3.1.9), encoded by Pc14g00740.
- 3-hydroxydecanoyl-[acp]_C10H19O2SR ⇌ H2O_H2O + trans-dec-2-enoyl-[acp]_C10H17OSR in the cytosol. 3-hydroxypalmitoyl-[acyl-carrier-protein] dehydratase (EC 4.2.1.61), encoded by Pc14g00740.
- 3-hydroxylauroyl-[acp]_C12H23O2SR ⇌ H2O_H2O + trans-dodec-2-enoyl-[acp]_C12H21OSR in the cytosol. 3-hydroxypalmitoyl-[acyl-carrier-protein] dehydratase (EC 4.2.1.61), encoded by Pc14g00740.
- lauroyl-[acp]_C12H23OSR + NADP(+)_C21H28N7O17P3 ⇌ NADPH_C21H30N7O17P3 + trans-dodec-2-enoyl-[acp]_C12H21OSR in the cytosol. enoyl-ACP reductase (EC 1.3.1.9), encoded by Pc14g00740.
- NADPH_C21H30N7O17P3 + 3-oxolauroyl-[acp]_C12H21O2SR ⇌ NADP(+)_C21H28N7O17P3 + 3-hydroxylauroyl-[acp]_C12H23O2SR in the cytosol. 3-oxoacyl-[acyl-carrier-protein] reductase (EC 1.1.1.100), encoded by ((((Pc16g05150 or Pc16g12960) or Pc21g10840) or Pc21g17680) or Pc21g20220) or Pc21g21810.
- trans-but-2-enoyl-[acp]_C4H5OSR + NADPH_C21H30N7O17P3 ⇌ butyryl-[acp]_C4H7OSR + NADP(+)_C21H28N7O17P3 in the cytosol. enoyl-ACP reductase (EC 1.3.1.9), encoded by Pc14g00740.
- malonyl-[acp]_C3H3O3SR + butyryl-[acp]_C4H7OSR → 3-oxohexanoyl-[acp]_C6H9O2SR + acyl-carrier protein_HSR + CO2_CO2 in the cytosol. 3-oxoacyl-[acyl-carrier-protein] synthase (EC 2.3.1.41), encoded by (Pc14g00750 or Pc21g10840) or Pc22g09030.
- NADP(+)_C21H28N7O17P3 + 3-hydroxyhexanoyl-[acp]_C6H11O2SR ⇌ 3-oxohexanoyl-[acp]_C6H9O2SR + NADPH_C21H30N7O17P3 in the cytosol. 3-oxoacyl-[acyl-carrier-protein] reductase (EC 1.1.1.100), encoded by ((((Pc16g05150 or Pc16g12960) or Pc21g10840) or Pc21g17680) or Pc21g20220) or Pc21g21810.
- palmitoyl-[acp]_C16H31OSR + NADP(+)_C21H28N7O17P3 ⇌ trans-hexadec-2-enoyl-[acp]_C16H29OSR + NADPH_C21H30N7O17P3 in the cytosol. enoyl-ACP reductase (EC 1.3.1.9), encoded by Pc14g00740.
- 3-hydroxypalmitoyl-[acp]_C16H31O2SR ⇌ H2O_H2O + trans-hexadec-2-enoyl-[acp]_C16H29OSR in the cytosol. 3-hydroxypalmitoyl-[acyl-carrier-protein] dehydratase (EC 4.2.1.61), encoded by Pc14g00740.
- 3-hydroxybutyryl-[acp]_C4H7O2SR ⇌ H2O_H2O + trans-but-2-enoyl-[acp]_C4H5OSR in the cytosol. 3-hydroxypalmitoyl-[acyl-carrier-protein] dehydratase (EC 4.2.1.61), encoded by Pc14g00740.
- 3-hydroxyoctanoyl-[acp]_C8H15O2SR ⇌ trans-oct-2-enoyl-[acp]_C8H13OSR + H2O_H2O in the cytosol. 3-hydroxypalmitoyl-[acyl-carrier-protein] dehydratase (EC 4.2.1.61), encoded by Pc14g00740.
- trans-oct-2-enoyl-[acp]_C8H13OSR + NADPH_C21H30N7O17P3 ⇌ octanoyl-[acp]_C8H15OSR + NADP(+)_C21H28N7O17P3 in the cytosol. enoyl-ACP reductase (EC 1.3.1.9), encoded by Pc14g00740.
- malonyl-[acp]_C3H3O3SR + octanoyl-[acp]_C8H15OSR → acyl-carrier protein_HSR + 3-oxodecanoyl-[acp]_C10H17O2SR + CO2_CO2 in the cytosol. 3-oxoacyl-[acyl-carrier-protein] synthase (EC 2.3.1.41), encoded by (Pc14g00750 or Pc21g10840) or Pc22g09030.
- NADPH_C21H30N7O17P3 + 3-oxodecanoyl-[acp]_C10H17O2SR ⇌ NADP(+)_C21H28N7O17P3 + 3-hydroxydecanoyl-[acp]_C10H19O2SR in the cytosol. 3-oxoacyl-[acyl-carrier-protein] reductase (EC 1.1.1.100), encoded by ((((Pc16g05150 or Pc16g12960) or Pc21g10840) or Pc21g17680) or Pc21g20220) or Pc21g21810.
- NADPH_C21H30N7O17P3 + 3-oxopalmitoyl-[acp]_C16H29O2SR ⇌ 3-hydroxypalmitoyl-[acp]_C16H31O2SR + NADP(+)_C21H28N7O17P3 in the cytosol. 3-oxoacyl-[acyl-carrier-protein] reductase (EC 1.1.1.100), encoded by ((((Pc16g05150 or Pc16g12960) or Pc21g10840) or Pc21g17680) or Pc21g20220) or Pc21g21810.
- NADPH_C21H30N7O17P3 + 3-oxooctanoyl-[acp]_C8H13O2SR ⇌ 3-hydroxyoctanoyl-[acp]_C8H15O2SR + NADP(+)_C21H28N7O17P3 in the cytosol. 3-oxoacyl-[acyl-carrier-protein] reductase (EC 1.1.1.100), encoded by ((((Pc16g05150 or Pc16g12960) or Pc21g10840) or Pc21g17680) or Pc21g20220) or Pc21g21810.
- hexanoyl-[acp]_C6H11OSR + NADP(+)_C21H28N7O17P3 ⇌ trans-hex-2-enoyl-[acp]_C6H9OSR + NADPH_C21H30N7O17P3 in the cytosol. enoyl-ACP reductase (EC 1.3.1.9), encoded by Pc14g00740.
- 3-hydroxyhexanoyl-[acp]_C6H11O2SR ⇌ H2O_H2O + trans-hex-2-enoyl-[acp]_C6H9OSR in the cytosol. 3-hydroxypalmitoyl-[acyl-carrier-protein] dehydratase (EC 4.2.1.61), encoded by Pc14g00740.
- malonyl-[acp]_C3H3O3SR + acetyl-[acp]_C2H3OSR → acyl-carrier protein_HSR + acetoacetyl-[acp]_C4H5O2SR + CO2_CO2 in the cytosol. 3-oxoacyl-[acyl-carrier-protein] synthase (EC 2.3.1.41), encoded by (Pc14g00750 or Pc21g10840) or Pc22g09030.
- malonyl-[acp]_C3H3O3SR + decanoyl-[acp]_C10H19OSR → acyl-carrier protein_HSR + 3-oxolauroyl-[acp]_C12H21O2SR + CO2_CO2 in the cytosol. 3-oxoacyl-[acyl-carrier-protein] synthase (EC 2.3.1.41), encoded by (Pc14g00750 or Pc21g10840) or Pc22g09030.
- palmitoyl-[acp]_C16H31OSR + malonyl-[acp]_C3H3O3SR → acyl-carrier protein_HSR + 3-oxostearoyl-[acp]_C18H33O2SR + CO2_CO2 in the cytosol. 3-oxoacyl-[acyl-carrier-protein] synthase (EC 2.3.1.41), encoded by (Pc14g00750 or Pc21g10840) or Pc22g09030.
- malonyl-[acp]_C3H3O3SR + stearoyl-[acp]_C18H35OSR → acyl-carrier protein_HSR + 3-oxoicosanoyl-[acp]_C20H37O2SR + CO2_CO2 in the cytosol. 3-oxoacyl-[acyl-carrier-protein] synthase (EC 2.3.1.41), encoded by (Pc14g00750 or Pc21g10840) or Pc22g09030.
- malonyl-[acp]_C3H3O3SR + myristoyl-[acp]_C14H27OSR → acyl-carrier protein_HSR + 3-oxopalmitoyl-[acp]_C16H29O2SR + CO2_CO2 in the cytosol. 3-oxoacyl-[acyl-carrier-protein] synthase (EC 2.3.1.41), encoded by (Pc14g00750 or Pc21g10840) or Pc22g09030.
- hexanoyl-[acp]_C6H11OSR + malonyl-[acp]_C3H3O3SR → acyl-carrier protein_HSR + 3-oxooctanoyl-[acp]_C8H13O2SR + CO2_CO2 in the cytosol. 3-oxoacyl-[acyl-carrier-protein] synthase (EC 2.3.1.41), encoded by (Pc14g00750 or Pc21g10840) or Pc22g09030.
- carboxybiotin-carboxyl-carrier protein_C18H26N5O6SR2 + acetyl-CoA_C23H38N7O17P3S ⇌ malonyl-CoA_C24H38N7O19P3S + holo-[carboxylase]_C17H27N5O4SR2 in the cytosol. acetyl-CoA:carbon-dioxide ligase (ADP-forming) (EC 6.4.1.2), encoded by Pc13g03920.